Organism: Mus musculus

Ligands in cell-cell communication lists:
Apoa1 (Apolipoprotein A-I): listed by NicheNet v1; predicted
Cdh1 (Cadherin-1): listed by NicheNet v1; predicted
Hdgf (Hepatoma-derived growth factor): listed by NicheNet v1; predicted

Receptor: Krt1
Protein name: Keratin, type II cytoskeletal 1